Organism: Saccharomyces cerevisiae S288C
Source: Saccharomyces Genome Database

Activated targets (3):
- MCM3 (YEL032W), MCM DNA helicase complex subunit MCM3: Western blot
- RAD51 (YER095W), recombinase RAD51: G2/M transition of mitotic cell cycle
- RAD52 (YML032C), recombinase RAD52: G2/M transition of mitotic cell cycle

Repressed targets (2):
- CDH1 (YGL003C), Cdh1p: Western blot
- SRL3 (YKR091W), DNA-binding protein SRL3: Western blot, mitotic cell cycle

Targets with no stated sign (1):
- CIN8 (YEL061C), kinesin motor protein CIN8

Regulator: CDC28
Regulator gene: YBR160W, cyclin-dependent serine/threonine-protein kinase CDC28
